Butirosin and neomycin biosynthesis
Source: KEGG, through Pathway Commons. Organism: Homo sapiens.
Linked maps: Amino sugar and nucleotide sugar metabolism; Streptomycin biosynthesis
Pathway Commons derived these pairs by rule from the database's reactions. Any PMIDs belong to those reactions, and may not test the pair.

Binary relations derived from the pathway's reactions:
- Glucose is consumed under control of GCK, HK1, HK2, HK3, HKDC1.
- Glucose is used to produce D-glucopyranose 6-phosphate.
- GCK controls production of D-glucopyranose 6-phosphate [PMID 8325892].
- HK1 controls production of D-glucopyranose 6-phosphate [PMID 1637300].
- HK2 controls production of D-glucopyranose 6-phosphate [PMID 2177945, 21177945].
- HK3 controls production of D-glucopyranose 6-phosphate [PMID 21072205].
- HKDC1 controls production of D-glucopyranose 6-phosphate.

Genes (5): GCK, HK1, HK2, HK3, HKDC1
Small molecules (2): D-glucopyranose 6-phosphate; Glucose